TMEM11: innate immunity interactions
Curated in InnateDB. Organism: Homo sapiens.

BNIP3 interacts with TMEM11 (physical association). pull down, T cell, embryonic kidney cell line, PMID 16189514; affinity chromatography technology, PMID 16189514; two hybrid, PMID 25416956
BNIP3L interacts with TMEM11 (physical association). two hybrid, PMID 25416956